Type: protein
Organism: Homo sapiens

Curated causal relations that act on it:
- GH1 (Somatotropin) up-regulates the activity of [this protein] by binding.
  Evidence (PMID 7862673; Homo sapiens): Although growth hormone (GH) receptors (GHRs) in many species bind human (h) GH as well as their own GH, the hGHR only binds primate GH.
- GH1 (Somatotropin) up-regulates [this protein] by binding.
  Evidence (PMID 7862673; Homo sapiens): The hghr only binds primate gh. Arg43 in hghr interacts with asp171 of hgh.
- EPHA4 (Ephrin type-A receptor 4) up-regulates the activity of [this protein] by phosphorylation.
  Evidence (PMID 28686668; Homo sapiens): EphA4 binds to [this protein] at both its extracellular and intracellular domains and phosphorylates [this protein] when stimulated with a ligand. These findings suggest that EphA4 activates not only [this protein], as shown above, but also JAK2 by direct phosphorylation.
- JAK2 (Tyrosine-protein kinase JAK2) up-regulates the activity of [this protein] by phosphorylation.
  Evidence (PMID 23071812; Homo sapiens): Jak2 is then phosphorylated and, in turn, phosphorylates the [this protein] and the signal transducers and activators of transcription (STAT) protein.
- DUSP7 (Dual specificity protein phosphatase 7) down-regulates [this protein] by dephosphorylation.
  Evidence (PMID 12907755; Homo sapiens): Identification of protein tyrosine phosphatases with specificity for the ligand-activated [this protein].
- DUSP7 (Dual specificity protein phosphatase 7) down-regulates the activity of [this protein] by dephosphorylation.
  Evidence (PMID 12907755; Cricetulus griseus, CHO cell): Protein tyrosine phosphatases (PTPs) play key roles in switching off tyrosine phosphorylation cascades, such as initiated by cytokine receptors. We have used substrate-trapping mutants of a large set of PTPs to identify members of the PTP family that have substrate specificity for the phosphorylated human GH receptor ([this protein]) intracellular domain. Among 31 PTPs tested, T cell (TC)-PTP, PTP-beta, PTP1B, stomach cancer-associated PTP 1 (SAP-1), Pyst-2, Meg-2, and PTP-H1 showed specificity for phosphorylated [this protein]
- PTPN1 (Tyrosine-protein phosphatase non-receptor type 1) down-regulates the activity of [this protein] by dephosphorylation at Tyr332 (ILAIHDSyKPEFHSD), Tyr566 (SLNQEDIyITTESLT), Tyr487 (SLSNIDFyAQVSDIT), Tyr534 (NFLMDNAyFCEADAK).
  Evidence (PMID 12907755; Cricetulus griseus): PTPH1 only bound Tyr534, whereas PTP1B and TC-PTP bound multiple phosphopeptides. Earlier work suggests that Tyr332, Tyr487, Tyr534, Tyr566, and Tyr627 are all phosphorylated after GH stimulation (21). Apart from Tyr627, all of these also appear good PTP substrates
- PTPN2 (Tyrosine-protein phosphatase non-receptor type 2) down-regulates the activity of [this protein] by dephosphorylation at Tyr566 (SLNQEDIyITTESLT), Tyr487 (SLSNIDFyAQVSDIT), Tyr332 (ILAIHDSyKPEFHSD), Tyr534 (NFLMDNAyFCEADAK).
  Evidence (PMID 12907755; Cricetulus griseus, CHO cell): PTPH1 only bound Tyr534, whereas PTP1B and TC-PTP bound multiple phosphopeptides. Earlier work suggests that Tyr332, Tyr487, Tyr534, Tyr566, and Tyr627 are all phosphorylated after GH stimulation (21). Apart from Tyr627, all of these also appear good PTP substrates
- PTPN3 (Tyrosine-protein phosphatase non-receptor type 3) down-regulates the activity of [this protein] by dephosphorylation at Tyr534 (NFLMDNAyFCEADAK).
  Evidence (PMID 12907755; Cricetulus griseus): PTPH1 only bound Tyr534, whereas PTP1B and TC-PTP bound multiple phosphopeptides. Earlier work suggests that Tyr332, Tyr487, Tyr534, Tyr566, and Tyr627 are all phosphorylated after GH stimulation (21). Apart from Tyr627, all of these also appear good PTP substrates
- PTPN9 (Tyrosine-protein phosphatase non-receptor type 9) down-regulates the activity of [this protein] by dephosphorylation.
  Evidence (PMID 12907755; Cricetulus griseus, CHO cell): Protein tyrosine phosphatases (PTPs) play key roles in switching off tyrosine phosphorylation cascades, such as initiated by cytokine receptors. We have used substrate-trapping mutants of a large set of PTPs to identify members of the PTP family that have substrate specificity for the phosphorylated human GH receptor ([this protein]) intracellular domain. Among 31 PTPs tested, T cell (TC)-PTP, PTP-beta, PTP1B, stomach cancer-associated PTP 1 (SAP-1), Pyst-2, Meg-2, and PTP-H1 showed specificity for phosphorylated [this protein]
- PTPN9 (Tyrosine-protein phosphatase non-receptor type 9) down-regulates [this protein] by dephosphorylation.
  Evidence (PMID 12907755; Homo sapiens): Using [this protein] hyper-phosphorylated by elk kinase, we have identified tc-ptp, ptp- , pyst-2, sap1, meg-2, ptp1b, and ptph1 as having substrate specificity for this receptor. In addition, we have shown that these same ptps (or rather their nonmutated counterparts) can dephosphorylate the [this protein].
- PTPRB (Receptor-type tyrosine-protein phosphatase beta) down-regulates [this protein] by dephosphorylation.
  Evidence (PMID 12907755; Homo sapiens): Inally, mrna tissue distribution of these ptps by rt-pcr analysis and coexpression of the wild-type ptps to test their ability to dephosphorylate ligand-activated [this protein] suggest ptp-h1 and ptp1b as potential candidates involved in [this protein] signaling.
- PTPRH (Receptor-type tyrosine-protein phosphatase H) down-regulates the activity of [this protein] by dephosphorylation.
  Evidence (PMID 12907755; Cricetulus griseus, CHO cell): Protein tyrosine phosphatases (PTPs) play key roles in switching off tyrosine phosphorylation cascades, such as initiated by cytokine receptors. We have used substrate-trapping mutants of a large set of PTPs to identify members of the PTP family that have substrate specificity for the phosphorylated human GH receptor ([this protein]) intracellular domain. Among 31 PTPs tested, T cell (TC)-PTP, PTP-beta, PTP1B, stomach cancer-associated PTP 1 (SAP-1), Pyst-2, Meg-2, and PTP-H1 showed specificity for phosphorylated [this protein]

Regulated entity: GHR
Identifier: P10912
Protein name: Growth hormone receptor